SynGO synapse annotation of Dag1
GO-CAM causal activity model. Organism: Mus musculus.
Rationale: Fig. 3 d,f Loss of neuronal DG results in minor alterations in GABAergic PSD protein clustering Literal "However, quantification of cluster density and size showed a significant decrease of GABAAR α1 subunit size in cKO accompanied by an increase of GABAAR α2 subunit density (Fig. 3D,F)." Fig 4 Neuronal DG ablation leads to selective loss of markers of CCK-positive basket cell terminals Literal "We found that markers for presynaptic terminals from CCK-positive interneurons were virtually absent in CA1 pyramidal layer of DG cKO mice (Fig. 4A-D,G, I,K)."Synaptotagmin 2 and PV immunolabeling was still present in typical punctate distribution in the pyramidal layer of cKO mice (Fig. 4A-D,H, J ), demonstrating the specific requirement of DG for formation of presynaptic terminals from CCK-positive interneurons. Fig 8 h,i,j Formation and maintenance of CCK-positive basket cell terminals require neuronal DG Literal "Examination of VGluT3-positive terminals at 28 dpi in Cre-expressing regions of CA1 pyramidal layer revealed a moderate but significant reduction of VGluT3 puncta density and size in homozygously floxed mice compared with contralateral side compared with the ipsilateral side of heterozygously floxed mice (Fig. 8H). VGluT3- positive terminals in heterozygous mice were not affected. Compromised VGluT3 immunolabeling was also found at later time points in homozygous mice, and the effect became more prominent with increased time after injection (Fig. 8I, J ). Together, these results provide strong evidence for a role of DG bothin synapse formation and in retrograde trans-synaptic signaling for maintenance of CCK-positive terminals." 9/11/2017 Pim - DAG1 protein is a postsynaptic protein in GABAergic synapses onto hippocampal pyramidal neurons. - Postsynaptic DAG1 is needed for localization of GABARs to the PSD (Fig.3) --> term 'regulation of neurotransmitter receptor localization to postsynaptic specialization membrane (GO:0098696)' - Postsynaptic DAG1 is needed for formation and maintenance of functional axon terminals from CCK-positive basket cells onto hippocampal pyramidal neurons. (Fig.4, 5, 7,8 ,9, 10) --> term 'retrograde trans-synaptic signaling by trans-synaptic protein complex (GO:0098942)' regulates 'presynapse organization' Note: The presynaptic partner protein remains unidentified, but is shown not to be neurexin: "Therefore, DG function for CCK-positive terminals is likely neurexin-independent, which suggests that a novel presynaptic receptor might be involved in this trans-synaptic connection.". Experimental description: The experiments were done in mice Literal "Mice harboring loxP sites in exon 2 of Dag1 were obtained from The Jackson Laboratory.NEX-Cre transgenic mice were used to achieve selective ablation of neuronal DG"

Annotated activities:
1. activity of Dag1 [PMID 27707967]
   part of: regulation of neurotransmitter receptor localization to postsynaptic specialization membrane (occurs in GABA-ergic synapse (part of hippocampal formation)) [PMID 27707967]

Gene products: Dag1